ZNF460 (zinc finger protein 460)
Signalling relations curated in SPIKE. Organism: Homo sapiens.

Upstream: ATM regulates (effect not stated) ZNF460 by phosphorylation [Matsuoka 2007, PMID 17525332]